LNX1: innate immunity interactions
Curated in InnateDB. Organism: Homo sapiens.

APP interacts with LNX1 (physical association). protein array, PMID 21832049
BLVRA interacts with LNX1 (physical association). two hybrid, PMID 25416956
LNX1 interacts with ACAT2 (physical association). two hybrid, PMID 25416956
LNX1 interacts with NAGK (physical association). pull down, T cell, embryonic kidney cell line, PMID 16189514; affinity chromatography technology, PMID 16189514
LNX1 interacts with PAFAH1B3 (physical association). pull down, T cell, embryonic kidney cell line, PMID 16189514; affinity chromatography technology, PMID 16189514